The Euchromatic and Heterochromatic Landscapes Are Shaped by Antagonizing Effects of Transcription on H2A.Z Deposition
The Euchromatic and Heterochromatic Landscapes Are Shaped by Antagonizing Effects of Transcription on H2A.Z Deposition. Sara Hardy, et al. PLoS Genet. 2009 Oct;5(10):e1000687. PMC2754525, F5

(A) H2A.Z in euchromatin. Euchromatic genes that are not transcribed (OFF) do not carry H2A.Z on their promoter. Like for any genomic region, some random nucleosomes may be decorated by the presence of H2A.Z (red). At euchromatic genes that are transcribed, a cycle of H2A.Z recruitment followed by H2A.Z-enhanced RNAPII recruitment is observed at the promoter. In the transcribed region, transcription promotes the depletion of randomly incorporated H2A.Z. The exact mechanism by which this depletion occurs remains unknown but we have depicted what we currently consider to be the most likely option, that is: dimers are removed in the front of the elongating polymerase and reassembled in the wake of RNAPII as previously established . We propose that dimer reassembly is biased toward H2A-containing dimers, leading to a depletion of H2A.Z from transcribed regions. (B) H2A.Z in heterochromatin. In heterochromatin, H2A.Z covers large regions encompassing several genes. Several H2A.Z molecules are therefore associated with heterochromatic genes. It is possible that the absence of transcription in these regions leads to this accumulation of H2A.Z via the random incorporation pathway. Alternatively a mechanism that specifically targets H2A.Z to heterochromatin may exist.

Text mining of the figure suggests these Homo sapiens genes: H2AZ1, TUBA4A, H2AC18, H2AC20, TUBA3D, H2BC21
